Organism: Homo sapiens

Regulation collected from pathway and interaction resources:
- PRKG1 (cGMP-dependent protein kinase 1) activates [this gene product] [PhosphoSite, SIGNOR, iPTMnet, phosphoELM; PMID 16112691, 17310063, 17913921, 27140629]
- SRC (Proto-oncogene tyrosine-protein kinase Src) activates [this gene product] [PhosphoSite, REACH, SIGNOR; PMID 21992875, 31916747]
- CAMK2A (Calcium/calmodulin-dependent protein kinase type II subunit alpha) acts on [this gene product] [PhosphoSite, iPTMnet; PMID 24450286]
- GSK3B (Glycogen synthase kinase-3 beta) acts on [this gene product] [PhosphoSite; PMID 32797733]
- TBK1 (Serine/threonine-protein kinase TBK1) activates [this gene product] [REACH, SIGNOR; PMID 32757223]
- Signalling regulators without a cited paper, each acts on [this gene product]: MAPK1, MAPK14, MAPK3, MAPK9 [PhosphoSite, iPTMnet, phosphoELM]; PRKCA [PhosphoSite, iPTMnet]
- CTCF (Transcriptional repressor CTCF) induces transcription of [this gene product] [PAZAR, TRRUST, DoRothEA confidence A; PMID 15229244, 17360901, 21309950, 23765727]
- YBX1 (Y-box-binding protein 1) represses transcription of [this gene product] [TFactS, TRRUST, DoRothEA confidence D; PMID 15229244, 17360901, 23765727]
- ZIC2 (Zinc finger protein ZIC 2) induces transcription of [this gene product] [ExTRI, NTNU.Curated; PMID 20676059]
- Transcription factors without a cited paper, each induces transcription of [this gene product]: FEV [TFactS]
- hsa-miR-135a targets the mRNA of [this gene product] [miRTarBase; PMID 24952960]
- hsa-miR-16 targets the mRNA of [this gene product] [miRTarBase; PMID 22940131]
- 10041551 inhibits [this gene product] [SIGNOR; PMID 20223878]
- Phosphorylation at Ser13 by TBK1 [REACH, SIGNOR; PMID 32757223]; CAMK2A [PhosphoSite]
- Phosphorylation at Tyr47 by SRC [PhosphoSite, REACH, SIGNOR; PMID 31916747, 21992875]
- Phosphorylation at Ser48 by GSK3B [PhosphoSite]
- Phosphorylation at Tyr142 by SRC [PhosphoSite, REACH, SIGNOR; PMID 31916747, 21992875]
- Phosphorylation at Ser149 by PRKCA [PhosphoSite]
- Phosphorylation at Thr276 by PRKG1 [PhosphoSite, SIGNOR, phosphoELM; PMID 17913921]
- Phosphorylation at Ser277 by PRKCA [PhosphoSite]
- Phosphorylation at Thr603 by PRKCA [PhosphoSite]
- Phosphorylation at Thr616 by MAPK3 [PhosphoSite, phosphoELM]; MAPK14 [PhosphoSite, phosphoELM]; MAPK1 [PhosphoSite, phosphoELM]; MAPK9 [PhosphoSite, phosphoELM]
- Binding partners, no direction known: STX1A [BioGRID, HPRD; PMID 12175857]

Intercellular roles and location: cell surface, cell surface ligand, intracellular, plasma membrane, receptor, transmembrane, transporter

Target: SLC6A4
Identifier: P31645
Protein name: Sodium-dependent serotonin transporter